Glycoprotein Metabolism in Saccharomyces cerevisiae
Subsystem of Herrgård2008_MetabolicNetwork_Yeast (BioModels MODEL0072364382), a genome-scale metabolic model of Saccharomyces cerevisiae. It holds 8 reactions.

reaction | equation | compartment | EC | gene rule | PMID
Dolichol kinase | CTP + Dolichol <=> CDP + Dolichol phosphate + H+ | cytoplasm | 2.7.1.108 | - | -
Dolichyl-phosphate D-mannosyltransferase | Dolichol phosphate [cytoplasm] + GDP-D-mannose [cytoplasm] <=> GDP [cytoplasm] + Dolichyl phosphate D-mannose [endoplasmic reticulum] | several | 2.4.1.83 | - | -
Dolichyl-phosphate-mannose--protein mannosyltransferase, endoplasmic reticular | Dolichyl phosphate D-mannose <=> Dolichol phosphate + H+ + Mannan | endoplasmic reticulum | 2.4.1.109 | - | -
Dolichyl-phosphate-mannose--protein mannosyltransferase, endoplasmic reticular | Dolichyl phosphate D-mannose <=> Dolichol phosphate + H+ + Mannan | endoplasmic reticulum | 2.4.1.109 | - | -
Dolichyl-phosphate-mannose--protein mannosyltransferase, endoplasmic reticular | Dolichyl phosphate D-mannose <=> Dolichol phosphate + H+ + Mannan | endoplasmic reticulum | 2.4.1.109 | - | -
Dolichyl-phosphate-mannose--protein mannosyltransferase, endoplasmic reticular | Dolichyl phosphate D-mannose <=> Dolichol phosphate + H+ + Mannan | endoplasmic reticulum | 2.4.1.109 | - | -
Dolichyl-phosphate-mannose--protein mannosyltransferase, endoplasmic reticular | Dolichyl phosphate D-mannose <=> Dolichol phosphate + H+ + Mannan | endoplasmic reticulum | 2.4.1.109 | - | -
Glycolipid 1,3-alpha-D-mannosyltransferase, Golgi apparatus | GDP-D-mannose + beta-D-Mannosyldiacetylchitobiosyldiphosphodolichol <=> GDP + H+ + alpha-D-mannosyl-beta-D-mannosyl-diacylchitobiosyldiphosphodolichol | Golgi | - | - | -